# Copper ion, (Cu+) - CsoR (SMP0516192)

Organism: Bacillus subtilis (strain 168)
Category: Metabolite Pathway / Signaling

## Proteins
cAMP-activated global transcriptional regulator CRP; Transcriptional regulator

## Genes in the diagram
crp, csoR, copA, copZ

## Compounds and other labels in the diagram
Activator binding site; Copper; D-Glucose; Gluconeogenesis; L-Malic acid; operator; Promoter; terminator; transcriptional regulator

## Description
Copper efflux regulator CsoR is involved in the regulation of ycnJ expression, leading to a new model for copper homeostasis in B. subtilis. CsoR from Bacillus subtilis, which is encoded upstream of the copZA operon, is 37% homologous to M. tuberculosis CsoR, and elevated copper levels in B. subtilis are sensed by CsoR, which leads to derepression of the copZA copper efflux operon. Under low intracellular Cu⁺ conditions, CsoR binds to promoter regions of copper efflux genes and represses their transcription. When Cu⁺ levels rise, Cu⁺ binds directly to CsoR, causing it to release from DNA, thereby derepressing genes involved in copper efflux and sequestration. The copper ion (Cu⁺) effector pathway is a bacterial homeostasis and detoxification system that protects cells from the toxic effects of excess monovalent copper (Cu⁺) while ensuring its availability for essential enzymatic functions. This pathway is regulated by CsoR (Copper-sensitive operon Repressor), a Cu⁺-responsive transcriptional regulator. Key components of the CsoR regulog include: csoR – Encodes the CsoR transcriptional repressor itself, forming part of a feedback loop that maintains copper homeostasis by sensing and responding to intracellular Cu⁺ concentrations. copA – Encodes a P-type ATPase copper efflux pump, which actively exports excess Cu⁺ from the cytoplasm to prevent toxicity. copZ – Encodes a copper chaperone protein that binds and safely delivers Cu⁺ to target proteins or to CopA for efflux, preventing uncontrolled copper-mediated redox reactions and oxidative damage.

## References
PMID 19168619, PMID 18048925, PMID 19249860, PMID 6280141, PMID 6280140, PMID 9278503